echinacoside
Mus musculus, Comparative Toxicogenomics Database, MeSH C060297

Interactions in context:
- 2-(4-morpholinyl)-8-phenyl-4H-1-benzopyran-4-one inhibits the reaction [echinacoside inhibits the reaction [Dexamethasone results in decreased phosphorylation of AKT1 protein]] (PMID 38336255)
- echinacoside inhibits the reaction [Dexamethasone results in decreased phosphorylation of AKT1 protein] (PMID 38336255)
- 2-(4-morpholinyl)-8-phenyl-4H-1-benzopyran-4-one inhibits the reaction [echinacoside inhibits the reaction [Dexamethasone results in increased expression of BAX protein]] (PMID 38336255)
- echinacoside inhibits the reaction [Dexamethasone results in increased expression of BAX protein] (PMID 38336255)
- 2-(4-morpholinyl)-8-phenyl-4H-1-benzopyran-4-one inhibits the reaction [echinacoside inhibits the reaction [Dexamethasone results in decreased expression of BCL2 protein]] (PMID 38336255)
- echinacoside inhibits the reaction [Dexamethasone results in decreased expression of BCL2 protein] (PMID 38336255)
- 2-(4-morpholinyl)-8-phenyl-4H-1-benzopyran-4-one inhibits the reaction [echinacoside inhibits the reaction [Dexamethasone results in increased cleavage of CASP3 protein]] (PMID 38336255)
- echinacoside inhibits the reaction [Dexamethasone results in increased cleavage of CASP3 protein] (PMID 38336255)
- 2-(4-morpholinyl)-8-phenyl-4H-1-benzopyran-4-one inhibits the reaction [echinacoside inhibits the reaction [Dexamethasone results in increased cleavage of CASP9 protein]] (PMID 38336255)
- echinacoside inhibits the reaction [Dexamethasone results in increased cleavage of CASP9 protein] (PMID 38336255)
- 2-(4-morpholinyl)-8-phenyl-4H-1-benzopyran-4-one inhibits the reaction [echinacoside inhibits the reaction [Dexamethasone results in increased expression of and results in decreased phosphorylation of FOXO1 protein]] (PMID 38336255)
- echinacoside inhibits the reaction [Dexamethasone results in increased expression of and results in decreased phosphorylation of FOXO1 protein] (PMID 38336255)

Effects on cell and tissue processes:
- 2-(4-morpholinyl)-8-phenyl-4H-1-benzopyran-4-one inhibits the reaction [echinacoside inhibits the reaction [Dexamethasone results in increased positive regulation of apoptotic process]], in Osteoblasts, Cell Line (PMID 38336255)
- echinacoside inhibits the reaction [Dexamethasone results in increased positive regulation of apoptotic process], in Osteoblasts, Cell Line (PMID 38336255)
